Trim35 (MGI:MGI:1914104)
Organism: Mus musculus
Type: Gene Ontology causal activity model

Annotated activities:
- Trim35 acts causally upstream of or within positive regulation of apoptotic process [direct assay: PMID 12692137]
- Trim35 acts causally upstream of or within negative regulation of cell population proliferation [direct assay: PMID 14662771]
Other statements:
- Trim35 (located in cytoplasm) [direct assay: PMID 14662771]
- Trim35 (located in nucleus) [direct assay: PMID 14662771]